MNXR161757: Phospholipid: diacylglycerol acyltransferase (14:0/14:0/16:1(9Z))

Reaction: 1-16:0-2-lysophosphatidylcholine + Triacylglycerol (14:0/14:0/16:1(9Z)) = Phosphatidylcholine(16:0/16:1(9Z)) + 1,2 ditetradecanoylglycerol
Not balanced or not checked.
Compounds:
- 1-16:0-2-lysophosphatidylcholine (MNXM1091649; biggM:1agpc160)
- Triacylglycerol (14:0/14:0/16:1(9Z)) (MNXM1094158; biggM:tag1401401619Z)
- Phosphatidylcholine(16:0/16:1(9Z)) (MNXM1093719; biggM:pc1601619Z)
- 1,2 ditetradecanoylglycerol (MNXM2902; chebi:83320), C31H60O5, charge 0, SMILES CCCCCCCCCCCCCC(=O)OCC(CO)OC(=O)CCCCCCCCCCCCC

The same reaction in each source database:
- BiGG PLDAGAT_MYRS_MYRS_HDE_PC_2_c (Phospholipid: diacylglycerol acyltransferase (14:0/14:0/16:1(9Z))): 1-16:0-2-lysophosphatidylcholine + Triacylglycerol (14:0/14:0/16:1(9Z)) = 1,2-Diacyl-sn-glycerol (ditetradecanoyl, n-C14:0) + Phosphatidylcholine(16:0/16:1(9Z))
